rnf152 (ZFIN:ZDB-GENE-050327-84)
Organism: Danio rerio
Type: Gene Ontology causal activity model

Annotated activities:
- rnf152 acts causally upstream of or within eye development [mutant phenotype: PMID 29276941]
- rnf152 acts causally upstream of or within hindbrain development [mutant phenotype: PMID 29276941]
- rnf152 acts causally upstream of or within midbrain-hindbrain boundary development [mutant phenotype: PMID 29276941]